EC 1.8.5.8: eukaryotic sulfide quinone oxidoreductase

Reaction catalysed:
- a quinone + hydrogen sulfide + glutathione + H(+) = S-sulfanylglutathione + a quinol
Other names: SQOR
Comments:
- This eukaryotic enzyme, located at the inner mitochondrial membrane, catalyzes the first step in the metabolism of sulfide.
- While both sulfite and glutathione have been shown to act as sulfane sulfur acceptors in vitro, it is thought that the latter acts as the main acceptor in vivo.
- The electrons are transferred via FAD and quinones to the electron transfer chain.
- Unlike the bacterial homolog (EC 1.8.5.4), which repeats the catalytic cycle without releasing the product, producing a polysulfide, the eukaryotic enzyme transfers the persulfide to an acceptor at the end of each catalytic cycle.
Class: Oxidoreductases (EC 1.-.-.-) > Acting on a sulfur group of donors (EC 1.8.-.-) > With a quinone or similar compound as acceptor (EC 1.8.5.-)
Rhea reactions: a quinone + hydrogen sulfide + glutathione + H(+) = S-sulfanylglutathione + a quinol (RHEA:55156)
Cofactors recorded on its proteins: FAD (3)

Swiss-Prot proteins (3 in 3 organisms):
- Dictyostelium discoideum (Social amoeba): sqor (Q54DK1)
- Homo sapiens (Human): SQOR (Q9Y6N5)
- Mus musculus (Mouse): Sqor (Q9R112)
